# E2F2 (E2F transcription factor 2)

Organism: Homo sapiens
Source: CollecTRI
Content: signed transcription factor to target gene interactions collected from curated and text-mined resources

Activated targets (44):
- AHR (aryl hydrocarbon receptor): ExTRI, NTNU curated (sign from the factor's usual mode); PMID 20573986
- ARNT (aryl hydrocarbon receptor nuclear translocator): ExTRI, NTNU curated (sign from the factor's usual mode); PMID 20573986
- ASF1B (anti-silencing function 1B histone chaperone): TFactS; PMID 17328667
- BAX (BCL2 associated X, apoptosis regulator): GEREDB; PMID 11095619
- BIRC5 (baculoviral IAP repeat containing 5): ExTRI, NTNU curated, TFactS (sign from the factor's usual mode); PMID 15271987, 17916908
- BRCA1 (BRCA1 DNA repair associated): HTRI (sign from the factor's usual mode); PMID 17106239
- CCND3 (cyclin D3): TFactS; PMID 12611887
- CCNE1 (cyclin E1): ExTRI, GEREDB, NTNU curated, SIGNOR; PMID 18355447, 19798698, 8649818
- CDC6 (cell division cycle 6): ExTRI, NTNU curated, TFactS; PMID 12411495
- CDCA4 (cell division cycle associated 4): GEREDB, TFactS; PMID 16984923
- CDCA7 (cell division cycle associated 7): ExTRI, NTNU curated, TFactS; PMID 16580749
- CDK1 (cyclin dependent kinase 1): ExTRI, NTNU curated; PMID 15510213
- CDKN1A (cyclin dependent kinase inhibitor 1A): ExTRI, NTNU curated; PMID 17167174
- CDKN2A (cyclin dependent kinase inhibitor 2A): ExTRI, NTNU curated, TFactS; PMID 11883935
- CDT1 (chromatin licensing and DNA replication factor 1): GEREDB, TFactS; PMID 14990995
- CUX1 (cut like homeobox 1): TRRUST (sign from the factor's usual mode); PMID 18347061
- E2F1 (E2F transcription factor 1): TFactS; PMID 7958836
- ECE1 (endothelin converting enzyme 1): ExTRI, NTNU curated; PMID 12566389, 19752322
- FBN2 (fibrillin 2): TFactS; PMID 19142862
- FBXO43 (F-box protein 43): TFactS; PMID 18439978
- FBXO5 (F-box protein 5): TFactS; PMID 18439978
- FGFR2 (fibroblast growth factor receptor 2): GEREDB, NTNU curated, TFactS; PMID 12944911
- FOXO1 (forkhead box O1): TFactS; PMID 17482685
- GMNN (geminin DNA replication inhibitor): GEREDB, TFactS; PMID 14990995
- MAP3K5 (mitogen-activated protein kinase kinase kinase 5): DoRothEA-A, HTRI, TFactS, TRRUST; PMID 16512785
- MCM10 (minichromosome maintenance 10 replication initiation factor): GEREDB, TFactS; PMID 15195143
- MCM2 (minichromosome maintenance complex component 2): GEREDB; PMID 12612083
- MCM5 (minichromosome maintenance complex component 5): ExTRI, NTNU curated, TFactS (sign from the factor's usual mode); PMID 10327050, 24038359
- MCM6 (minichromosome maintenance complex component 6): TFactS; PMID 10327050
- MCM7 (minichromosome maintenance complex component 7): GEREDB, TFactS; PMID 14990995
- MCM8 (minichromosome maintenance 8 homologous recombination repair factor): GEREDB; PMID 16325355
- MT1G (metallothionein 1G): HTRI (sign from the factor's usual mode); PMID 15735762
- MYCN (MYCN proto-oncogene, bHLH transcription factor): DoRothEA-A, ExTRI, HTRI, NTNU curated, TFactS; PMID 12438307
- NPAT (nuclear protein, coactivator of histone transcription): TFactS; PMID 12665581
- ORC2 (origin recognition complex subunit 2): GEREDB; PMID 12612083
- PCSK6 (proprotein convertase subtilisin/kexin type 6): ExTRI, GEREDB, NTNU curated, TFactS; PMID 17825503
- PLK1 (polo like kinase 1): TFactS; PMID 18439978
- PLK3 (polo like kinase 3): TFactS; PMID 18439978
- PLK4 (polo like kinase 4): TFactS; PMID 18439978
- POLE3 (DNA polymerase epsilon 3, accessory subunit): TFactS; PMID 16403426
- PPP1R13B (protein phosphatase 1 regulatory subunit 13B): ExTRI, NTNU curated, TFactS; PMID 15731768
- TOPBP1 (DNA topoisomerase II binding protein 1): GEREDB, TFactS; PMID 15195143
- TP53 (tumor protein p53): GEREDB; PMID 11095619
- TP53BP2 (tumor protein p53 binding protein 2): ExTRI, NTNU curated, TFactS; PMID 15592436, 15731768

Repressed targets (6):
- CHEK1 (checkpoint kinase 1): ExTRI, NTNU curated; PMID 24038359
- DIRAS3 (DIRAS family GTPase 3): ExTRI, NTNU curated; PMID 16638845
- MDM2 (MDM2 proto-oncogene): GEREDB; PMID 11172602
- PCNA (proliferating cell nuclear antigen): ExTRI, GEREDB, NTNU curated; PMID 12468739
- SERPINE1 (serpin family E member 1): GEREDB; PMID 17230448
- TERT (telomerase reverse transcriptase): ExTRI, GEREDB, NTNU curated, TFactS; PMID 12368233
